saxagliptin
Type: chemical
Organism: Homo sapiens
Identifier: CHEBI:71272

Targets:
- saxagliptin (chemical) down-regulates the activity of DPP4 by chemical inhibition. PMID 19149538